# LuxR family transcriptional regulator, Mat/Ecp fimbriae transcriptional regulator
KEGG ortholog K21963
Symbol: ecpR, matA

## Functional classification
- KEGG Orthology (KO) > Brite Hierarchies > Protein families: genetic information processing > Transcription factors
- Transcription factors > Prokaryotic type > Helix-turn-helix > LuxR family

## Genes in model organisms
- Escherichia coli K-12 MG1655: matA

## Cross-references
- COG: COG2771

## References
- Martinez-Santos VI et al. Transcriptional regulation of the ecp operon by EcpR, IHF, and H-NS in attaching and effacing Escherichia coli. J Bacteriol 194:5020-33 (2012) doi:10.1128/JB.00915-12
- Lehti TA et al. Mat fimbriae promote biofilm formation by meningitis-associated Escherichia coli. Microbiology 156:2408-17 (2010) doi:10.1099/mic.0.039610-0
